Mimitin, mitochondrial (gene NDUFAF2, UniProt Q8N183, HMDBP08889, locus 5q12.1); also called B17.2-like, B17.2L, MMTN, Myc-induced mitochondrial protein, NADH dehydrogenase [ubiquinone] 1 alpha subcomplex assembly factor 2, NDUFA12-like protein

Organism: Homo sapiens
Type: enzyme
Location: Mitochondrion
General function: Involved in NADH dehydrogenase (ubiquinone) activity
Specific function: Acts as a molecular chaperone for mitochondrial complex I assembly
Domains: NDUFA12 (PF05071)

Associated metabolites:
NADH

Gene Ontology:
Component: cell part; membrane
Function: nadh dehydrogenase (ubiquinone) activity; nadh dehydrogenase (quinone) activity; electron carrier activity; nadh dehydrogenase activity; oxidoreductase activity, acting on nadh or nadph; oxidoreductase activity; catalytic activity

References:
PMID 14702039, PMID 15489334, PMID 15774466, PMID 16200211